Application of Microbial Fermentation in Caffeine Degradation and Flavor Modulation of Coffee Beans
Application of Microbial Fermentation in Caffeine Degradation and Flavor Modulation of Coffee Beans. Lu-Xia Ran, et al. Foods. 2025 Aug;14(15). PMC12346622, F2

Types and pathways of yeast metabolism
